Cysteine Metabolism in an organism that the file does not name
Subsystem of Published model iCR744, a genome-scale metabolic model of an organism that the file does not name. It holds 5 reactions and 6 genes.
The model file names no subsystems; reactions are grouped by the subsystem or pathway that their identifiers have in BiGG, VMH, KEGG or MetaCyc, so a group may be only a fragment of its pathway.

1. phosphoadenylyl-sulfate reductase (thioredoxin), EC 1.8.4.8
   paps + trdrd → 2 h + pap + so3 + trdox  (cytoplasm)
   Genes: Rfer_2458

2. sulfite reductase (NADPH2), EC 1.8.1.2
   3 h2o + h2s + 3 nadp ⇌ 4 h + 3 nadph + so3  (cytoplasm)

3. serine O-acetyltransferase, EC 2.3.1.30
   accoa + ser-L ⇌ acser + coa  (cytoplasm)
   Genes: Rfer_2890

4. cysteine synthase, EC 2.5.1.47, 2.5.1.65
   acser + h2s → ac + cys-L  (cytoplasm)
   Genes: Rfer_2378 or Rfer_3460

5. sulfate adenylyltransferase, EC 2.7.7.4
   atp + gtp + h2o + so4 → aps + gdp + pi + ppi  (cytoplasm)
   Genes: Rfer_2460 and Rfer_2459

Genes: Rfer_2458, Rfer_2890, Rfer_2378, Rfer_3460, Rfer_2460, Rfer_2459